One subsystem of Parageobacillus thermoglucosidasius NCIMB 11955 genome-scale model (BioModels BIOMD0000001084), a genome-scale metabolic model of Parageobacillus thermoglucosidasius: 18 reactions and 11 genes.

1. GTP 7,8-8,9-dihydrolase, EC 3.5.4.16
   H2O + GTP → 2-Amino-4-hydroxy-6-(erythro-1,2,3-trihydroxypropyl)dihydropteridine + Formate + 2 H+  (cytosol)
   Genes: RTMO04290

2. 2-Amino-4-hydroxy-6-(erythro-1,2,3-trihydroxypropyl) dihydropteridine triphosphate phosphohydrolase (alkaline optimum), EC 3.1.3.1
   3 H2O + 2-Amino-4-hydroxy-6-(erythro-1,2,3-trihydroxypropyl)dihydropteridine → 2-Amino-4-hydroxy-6-(D-erythro-1,2,3-trihydroxypropyl)-7,8- + 2 H+ + 3 Orthophosphate  (cytosol)
   Genes: RTMO01667

3. 2-amino-4-hydroxy-6-(D-erythro-1,2,3-trihydroxypropyl)-7,8-dihydropteridine glycolaldehyde-lyase, EC 4.1.2.25
   2-Amino-4-hydroxy-6-(D-erythro-1,2,3-trihydroxypropyl)-7,8- ⇌ Glycolaldehyde + 2-Amino-4-hydroxy-6-hydroxymethyl-7,8-dihydropteridine  (cytosol)
   Genes: RTMO02972

4. 2-amino-4-hydroxy-6-hydroxymethyl-7,8-dihydropteridine:4-aminobenzoate 2-amino-4-hydroxydihydropteridine-6-methenyltransferase, EC 2.5.1.15
   4-Aminobenzoate + 2-Amino-4-hydroxy-6-hydroxymethyl-7,8-dihydropteridine → H2O + Dihydropteroate  (cytosol)
   Genes: RTMO02971

5. 7,8-dihydropteroate:L-glutamate ligase (ADP-forming), EC 6.3.2.12, 6.3.2.17
   ATP + L-Glutamate + Dihydropteroate → Dihydrofolate + H+ + ADP + Orthophosphate  (cytosol)
   Genes: RTMO02376

6. 5,6,7,8-tetrahydrofolate:NADP+ oxidoreductase, EC 1.5.1.3
   Dihydrofolate + NADPH + H+ → NADP+ + Tetrahydrofolate  (cytosol)
   Genes: RTMO02100

7. dihydrofolate:NADP+ oxidoreductase, EC 1.5.1.3
   Dihydrofolate + NADP+ ⇌ Folate + NADPH + H+  (cytosol)
   Genes: RTMO02100

8. 5,6,7,8-tetrahydrofolate:NADP+ oxidoreductase, EC 1.5.1.3
   Folate + 2 NADPH + 2 H+ → 2 NADP+ + Tetrahydrofolate  (cytosol)
   Genes: RTMO02100

9. ATP:2-amino-4-hydroxy-6-hydroxymethyl-7,8-dihydropteridine 6-pyrophosphotransferase, EC 2.7.6.3
   ATP + 2-Amino-4-hydroxy-6-hydroxymethyl-7,8-dihydropteridine → 2-Amino-7,8-dihydro-4-hydroxy-6-(diphosphooxymethyl)pteridine + AMP  (cytosol)
   Genes: RTMO02973

10. 2-amino-4-hydroxy-6-hydroxymethyl-7,8-dihydropteridine-diphosphate:4-aminobenzoate 2-amino-4-hydroxydihydropteridine-6-methenyltransferase, EC 2.5.1.15
   2-Amino-7,8-dihydro-4-hydroxy-6-(diphosphooxymethyl)pteridine + 4-Aminobenzoate → Pyrophosphate + Dihydropteroate + H+  (cytosol)
   Genes: RTMO02971

11. 2-amino-4-hydroxy-6-(erythro-1,2,3-trihydroxypropyl) dihydropteridine triphosphate hydrolase, EC 3.5.4.16
   H2O + 2-Amino-4-hydroxy-6-(erythro-1,2,3-trihydroxypropyl)dihydropteridine + 4 H+ ⇌ 2,5-Diamino-6-(5'-triphosphoryl-3',4'-trihydroxy-2'-oxopentyl)-amino-4-oxopyrimidine  (cytosol)
   Genes: RTMO04290

12. GTP 7,8-8,9-dihydrolase (diphosphate-forming), EC 3.5.4.25
   3 H2O + GTP → Pyrophosphate + Formate + 2,5-Diamino-6-(5'-phosphoribosylamino)-4-pyrimidineone + 2 H+  (cytosol)
   Genes: RTMO01075

13. GTP 8,9-hydrolase, EC 3.5.4.16
   H2O + GTP + 3 H+ → Formamidopyrimidine nucleoside triphosphate  (cytosol)
   Genes: RTMO04290

14. formamidopyrimidine nucleoside triphosphate amidohydrolase, EC 3.5.4.16
   Formamidopyrimidine nucleoside triphosphate + H2O → 2,5-Diaminopyrimidine nucleoside triphosphate + Formate + H+  (cytosol)
   Genes: RTMO04290

15. 2,5-diaminopyrimidine nucleoside triphosphate mutase, EC 3.5.4.16
   2,5-Diaminopyrimidine nucleoside triphosphate → 2,5-Diamino-6-(5'-triphosphoryl-3',4'-trihydroxy-2'-oxopentyl)-amino-4-oxopyrimidine  (cytosol)
   Genes: RTMO04290

16. chorismate:L-glutamine aminotransferase, EC 2.6.1.85
   Chorismate + L-Glutamine → 4-Amino-4-deoxychorismate + L-Glutamate  (cytosol)
   Genes: RTMO02969 or RTMO02968

17. 4-amino-4-deoxychorismate pyruvate-lyase, EC 4.1.3.38
   4-Amino-4-deoxychorismate → Pyruvate + 4-Aminobenzoate + H+  (cytosol)
   Genes: RTMO02970

18. 10-Formyltetrahydrofolate:L-glutamate ligase (ADP-forming), EC 6.3.2.12, 6.3.2.17
   10-Formyltetrahydrofolate + ATP + L-Glutamate → 10-Formyltetrahydrofolyl + H+ + ADP + Orthophosphate  (cytosol)
   Genes: RTMO02376

Genes: RTMO04290, RTMO01075, RTMO02100, RTMO02376, RTMO02969, RTMO02968, RTMO02971, RTMO02973, RTMO02972, RTMO01667, RTMO02970

Subsystem: 00790 - Folate biosynthesis